A drug

Properties:
Formula: C27H39N3O. HCl
Exact mass: 457.2860
Mol weight: 458.08

Efficacy:
Antineoplastic

The drug described above: Nevanimibe hydrochloride (USAN)
KEGG drug D11311

Comment:
Treatment of adrenal cancer, classic congenital adrenal hyperplasia, and endogenous Cushing's syndrome
Chemical structure group: DG02985

Cross-references:
CAS: 133825-81-7
PubChem: 384585289
